# ydeS->ydzO operon

Organism: Bacillus subtilis 168
Source: SubtiWiki

Genes in order:
1. ydeS (BSU_05320): unknown
2. ydzO (BSU_05329): unknown
